L-rhamnose degradation III

Organisms with evidence: Sphingomonas sp. SKA58
Source: MetaCyc
The source copy stores no step order; order and directions below are inferred from shared metabolites.

Identifier: PWY-6714
Synonyms: diketo-hydrolase pathway
Pathway class: L-rhamnose Degradation
Expected taxonomic range: Bacteria
Key reactions: 2-keto-3-deoxy-L-rhamnonate 4-dehydrogenase
References: PMID 4335867, 18505728, 19187228

Summary:
General Background

L-rhamnose is a 6-deoxy-aldohexose that occurs in nature. Some fungi and bacteria posess an L-rhamnose degradation pathway that involves non-phosphorylated intermediates (see pathway L-rhamnose degradation II), analogous to the Entner-Doudoroff pathway II (non-phosphorylative). Pathway L-rhamnose degradation II is in contrast to the known bacterial L-rhamnose degradation pathway which involves phosphorylated intermediates (see L-rhamnose degradation I). Genes encoding enzymes of pathway L-rhamnose degradation II in Scheffersomyces stipitis CBS 6054 (previously known as Pichia stipitis), Debaryomyces hansenii hansenii CBS767 and Azotobacter vinelandii NBRC 102612 have been cloned, expressed and their products functionally characterized. Phylogenetic studies of the fungal and bacterial 2-keto-3-deoxy-L-rhamnoate aldolases (L-KDR aldolases) suggested that they are unerelated evolutionarily. Their respective non-phosphorylative L-rhamnose degradation pathways appear to have evolved independently and are the result of convergent evolution (in [PMID 18505728] and in [PMID 19187228]). In Sphingomonas sp. SKA58, a variation of this non-phosphorylative pathway was demonstrated in which 2-dehydro-3-deoxy-L-rhamnonate is oxidized to L-2,4-diketo-3-deoxyrhamnonate, followed by hydrolysis of this compound to pyruvate and (S)-lactate (L-lactate) [PMID 19187228] (this pathway).

About This Pathway

The first reaction in this pathway shows the spontaneous conversion of the pyranose ring form of L-rhamnose to its furanose ring form L-rhamnofuranose (the α and β anomers of each form are not specified here). This reaction is shown because the reaction that follows is catalyzed by L-rhamnose 1-dehydrogenase (EC 1.1.1.173) which specifies L-rhamnofuranose as a substrate and L-rhamnono-1,4-lactone (L-rhamnono-γ-lactone) as a product. As noted in [PMID 4335867], a δ-lactone (1,5-lactone) would be produced by a pyranose ring form).

In Sphingomonas sp. SKA58 the first three enzymatic reactions are shared with pathway L-rhamnose degradation II, but the last two reactions of the pathway were shown to be catalyzed by L-2-keto-3-deoxyrhamnoate 4-dehydrogenase and L-2,4-diketo-3-deoxyrhamnoate hydrolase encoded by genes lra5 and lra6, respectively. pyruvate and (S)-lactate (L-lactate) are the end products of this variant and (S)-lactaldehyde is not produced [PMID 19187228].

Reaction steps:
1. L-rhamnopyranose <=> L-rhamnofuranose (RXN-12149; spontaneous)
2. L-rhamnofuranose + NAD+ <=> L-rhamnono-1,4-lactone + NADH + H+ (EC 1.1.1.173; L-RHAMNOSE-1-DEHYDROGENASE-RXN)
   enzyme: NAD+-dependent L-rhamnofuranose 1-dehydrogenase [Scheffersomyces stipitis], encoded by LRA1 (PICST_50944)
   enzyme: (NAD+) L-rhamnofuranose 1-dehydrogenase [Azotobacter vinelandii DJ], encoded by lra1 (Avin_09160)
   enzyme: (NAD+) L-rhamnofuranose 1-dehydrogenase [Sphingomonas sp. SKA58], encoded by lra1 (SKA58_03570)
   enzyme: NAD+-dependent L-rhamnofuranose 1-dehydrogenase, gene not recorded (protein NAD+-dependent L-rhamnose 1-dehydrogenase); inhibited by Co2+, Zn2+, Mg2+, iodoacetate, EDTA, p-mercuribenzoate, Cu2+
3. L-rhamnofuranose + NAD(P)+ => L-rhamnono-1,4-lactone + NAD(P)H + H+ (EC 1.1.1.378; RXN-12158)
   enzyme: (NADP+) L-rhamnofuranose 1-dehydrogenase [Sphingomonas sp. SKA58], encoded by lra1 (SKA58_03570)
   enzyme: (NADP)+ L-rhamnofuranose 1-dehydrogenase [Azotobacter vinelandii DJ], encoded by lra1 (Avin_09160)
   follows step 1
4. H2O + L-rhamnono-1,4-lactone => L-rhamnonate + H+ (EC 3.1.1.65; L-RHAMNONO-14-LACTONASE-RXN)
   enzyme: L-rhamnono-γ-lactonase [Debaryomyces hansenii], encoded by LRA2 (Q6BQZ8); inhibited by Cu2+, Fe2+, Zn2+
   follows step 2
5. L-rhamnonate => H2O + 2-dehydro-3-deoxy-L-rhamnonate (EC 4.2.1.90; L-RHAMNONATE-DEHYDRATASE-RXN)
   enzyme: L-rhamnoate dehydratase, gene not recorded
   enzyme: L-rhamnonate dehydratase [Sphingomonas sp. SKA58], encoded by lra3 (SKA58_03580)
   enzyme: L-rhamnonate dehydratase [Escherichia coli], encoded by rhmD (b2247); cofactors: Mg2+; located in cytosol
   enzyme: L-rhamnoate dehydratase [Azotobacter vinelandii DJ], encoded by lra3
6. 2-dehydro-3-deoxy-L-rhamnonate + NAD+ => 2,4-didehydro-3-deoxy-L-rhamnonate + NADH + H+ (EC 1.1.1.401; RXN-12095)
   enzyme: 2-keto-3-deoxy-L-rhamnonate 4-dehydrogenase [Sphingomonas sp. SKA58], encoded by Ira5 (SKA58_03585)
7. 2,4-didehydro-3-deoxy-L-rhamnonate + H2O => pyruvate + (S)-lactate + H+ (EC 3.7.1.26; RXN-12096)
   enzyme: L-2,4-diketo-3-deoxyrhamnonate hydrolase, gene not recorded
   enzyme: L-2,4-diketo-3-deoxyrhamnoate hydrolase [Sphingomonas sp. SKA58], encoded by lra6

Genes (7): LRA1, lra1, LRA2, lra3, rhmD, Ira5, lra6
